Organism: Homo sapiens
Category: Metabolite Pathway / Metabolic

## Summary
Phosphatidylcholines (PC) are a class of phospholipids that incorporate a phosphocholine headgroup into a diacylglycerol backbone. They are the most abundant phospholipid in eukaryotic cell membranes and has both structural and signalling roles. In eukaryotes, there exist two phosphatidylcholine biosynthesis pathways: the Kennedy pathway and the methylation pathway. The Kennedy pathway begins with the direct phosphorylation of free choline into phosphocholine followed by conversion into CDP-choline and subsequently phosphatidylcholine. It is the major synthesis route in animals. The methylation pathway involves the 3 successive methylations of phosphatidylethanolamine to form phosphatidylcholine. The first reaction of the Kennedy pathway involves the cytosol-localized enzyme choline/ethanolamine kinase catalyzing the conversion of choline into phosphocholine. Second, choline-phosphate cytidylyltransferase, localized to the endoplasmic reticulum membrane, catalyzes the conversion of phosphocholine to CDP-choline. Last, choline/ethanolaminephosphotransferase catalyzes phosphatidylcholine biosynthesis from CDP-choline. It requires either magnesium or manganese ions as cofactors. A parallel Kennedy pathway forms phosphatidylethanolamine from ethanolamine - the only difference being a different enzyme, ethanolamine-phosphate cytidylyltransferase, catalyzing the second step. Phosphatidylethanolamine is also synthesized from phosphatidylserine in the mitochondrial membrane by phosphatidylserine decarboxylase. Phosphatidylethanolamine funnels into the methylation pathway in which phosphatidylethanolamine N-methyltransferase (PEMT) then catalyzes three sequential N-methylation steps to convert phosphatidylethanolamine to phosphatidylcholine. PEMT uses S-adenosyl-L-methionine as a methyl donor.

## Proteins
Phosphatidylethanolamine N-methyltransferase (PEMT, Q9UBM1); Phosphatidylserine decarboxylase proenzyme (PISD, Q9UG56); Ethanolamine-phosphate cytidylyltransferase (PCYT2, Q99447); Choline/ethanolaminephosphotransferase 1 (CEPT1, Q9Y6K0); Choline kinase alpha (CHKA, P35790); Choline-phosphate cytidylyltransferase A (PCYT1A, P49585)

## Metabolites
Adenosine diphosphate; Adenosine triphosphate; CDP-Choline; CDP-Ethanolamine; Carbon dioxide; Choline; Cytidine monophosphate; Cytidine triphosphate; DG(13D5/11M3/0:0); Ethanolamine; Hydrogen Ion; O-Phosphoethanolamine; PC(13D5/11M3); PE(13D5/11M3); PE-NMe(13D5/11M3); PE-NMe2(13D5/11M3); PS(13D5/11M3); Phosphorylcholine; Pyrophosphate; S-Adenosylhomocysteine; S-Adenosylmethionine

## Steps
1. Ethanolamine + Adenosine triphosphate => Adenosine diphosphate + Hydrogen Ion + O-Phosphoethanolamine; catalyst: Choline kinase alpha (CHKA); EC 2.7.1.82
2. Cytidine triphosphate + O-Phosphoethanolamine => CDP-Ethanolamine + Pyrophosphate; catalyst: Ethanolamine-phosphate cytidylyltransferase (PCYT2); EC 2.7.7.14
3. CDP-Ethanolamine + DG(13D5/11M3/0:0) => Cytidine monophosphate + PE(13D5/11M3); catalyst: Choline/ethanolaminephosphotransferase 1 (CEPT1)
4. PE(13D5/11M3) + S-Adenosylmethionine => S-Adenosylhomocysteine + PE-NMe(13D5/11M3); catalyst: Phosphatidylethanolamine N-methyltransferase (PEMT)
5. PE-NMe(13D5/11M3) + S-Adenosylmethionine => PE-NMe2(13D5/11M3) + S-Adenosylhomocysteine; catalyst: Phosphatidylethanolamine N-methyltransferase (PEMT); EC 2.1.1.71
6. PE-NMe2(13D5/11M3) + S-Adenosylmethionine => S-Adenosylhomocysteine + PC(13D5/11M3); catalyst: Phosphatidylethanolamine N-methyltransferase (PEMT); EC 2.1.1.71
7. Choline + Adenosine triphosphate => Adenosine diphosphate + Phosphorylcholine; catalyst: Choline kinase alpha (CHKA)
8. Cytidine triphosphate + Phosphorylcholine => CDP-Choline + Pyrophosphate; catalyst: Choline-phosphate cytidylyltransferase A (PCYT1A); EC 2.7.7.15
9. DG(13D5/11M3/0:0) + CDP-Choline => Cytidine monophosphate + Hydrogen Ion + PC(13D5/11M3); catalyst: Choline/ethanolaminephosphotransferase 1 (CEPT1)
10. PS(13D5/11M3) => PE(13D5/11M3) + Carbon dioxide; catalyst: Phosphatidylserine decarboxylase proenzyme (PISD)

## References
PMID 19915674, PMID 22791820, PMID 10893425, PMID 24387990, PMID 24387991, PMID 7918629, PMID 9083101, PMID 14702039

Pathway: Phosphatidylcholine Biosynthesis PC(13D5/11M3) (SMP0030264, PW031146)